Complex: Hdac6-Plaa-Vcp complex
Organism: Mus musculus
Source: CORUM 5.0

Subunits:
- Hdac6
- Plaa
- Vcp